2-(2-((1H-indole-2-carbonyl)amino)benzoylamino)-4-phenylbutyric acid
Rattus norvegicus, Comparative Toxicogenomics Database, MeSH C568460

2-(2-((1H-indole-2-carbonyl)amino)benzoylamino)-4-phenylbutyric acid binds to protein:
- Cckar (PMID 21728335)
